szy-14 (WB:WBGene00077742)
Organism: Caenorhabditis elegans
Type: Gene Ontology causal activity model

Annotated activities:
- WBGene00077742 acts causally upstream of or within centrosome duplication [PMID 17446307]